RHEA:34075: acyl phosphate:glycerol-3-phosphate acyltransferase (part 1 of 2)

Enzyme classification: EC 2.3.1.275, acyl phosphate:glycerol-3-phosphate acyltransferase
Equation: an acyl phosphate + sn-glycerol 3-phosphate = a 1-acyl-sn-glycero-3-phosphate + phosphate
Participants:
- an acyl phosphate [acyl monophosphate(2−)]: CHEBI:59918; formula CO5PR, charge -2; SMILES *C(=O)OP(=O)([O-])[O-]
- sn-glycerol 3-phosphate [sn-glycerol 3-phosphate(2−)]: CHEBI:57597; formula C3H7O6P, charge -2; SMILES O=P([O-])([O-])OC[C@H](O)CO
- a 1-acyl-sn-glycero-3-phosphate [1-acyl-sn-glycerol 3-phosphate(2−)]: CHEBI:57970; formula C4H6O7PR, charge -2; SMILES *C(=O)OC[C@@H](O)COP(=O)([O-])[O-]
- phosphate [hydrogenphosphate]: CHEBI:43474; formula HO4P, charge -2; SMILES O=P([O-])([O-])O
Reaction SMILES (left to right): *C(=O)OP(=O)([O-])[O-].O=P([O-])([O-])OC[C@H](O)CO>>*C(=O)OC[C@@H](O)COP(=O)([O-])[O-].O=P([O-])([O-])O
Status: approved, chemically balanced.
Cross-references: MetaCyc RXN-9591
General form of 1 reaction(s):
- hexadecanoyl phosphate + sn-glycerol 3-phosphate = 1-hexadecanoyl-sn-glycero-3-phosphate + phosphate (RHEA:54968)

Enzymes curated in Swiss-Prot (461 proteins, 440 organisms):
- Streptococcus pneumoniae (strain ATCC BAA-255 / R6): plsY, Glycerol-3-phosphate acyltransferase (P0A4Q0; experimental; PMID:16949372)
- Acaryochloris marina (strain MBIC 11017): plsY, Glycerol-3-phosphate acyltransferase (B0CCQ8; by sequence model)
- Acholeplasma laidlawii: plsY, Glycerol-3-phosphate acyltransferase (Q8L3A1; by sequence model)
- Actinobacillus pleuropneumoniae serotype 3 (strain JL03): plsY, Glycerol-3-phosphate acyltransferase (B0BQT0; by sequence model)
- Actinobacillus pleuropneumoniae serotype 5b (strain L20): plsY, Glycerol-3-phosphate acyltransferase (A3N1Y9; by sequence model)
- Actinobacillus pleuropneumoniae serotype 7 (strain AP76): plsY, Glycerol-3-phosphate acyltransferase (B3GYC1; by sequence model)
- Actinobacillus succinogenes (strain ATCC 55618 / DSM 22257 / CCUG 43843 / 130Z): plsY, Glycerol-3-phosphate acyltransferase (A6VQI5; by sequence model)
- Aeromonas salmonicida (strain A449): plsY, Glycerol-3-phosphate acyltransferase (A4SI95; by sequence model)
- Agrobacterium fabrum (strain C58 / ATCC 33970) (Agrobacterium tumefaciens (strain C58)): plsY, Glycerol-3-phosphate acyltransferase (Q8UFU1; by sequence model)
- Albidiferax ferrireducens (strain ATCC BAA-621 / DSM 15236 / T118) (Rhodoferax ferrireducens): plsY, Glycerol-3-phosphate acyltransferase (Q21UZ2; by sequence model)
- Aliarcobacter butzleri (strain RM4018) (Arcobacter butzleri): plsY, Glycerol-3-phosphate acyltransferase (A8EWC8; by sequence model)
- Aliivibrio fischeri (strain ATCC 700601 / ES114) (Vibrio fischeri): plsY, Glycerol-3-phosphate acyltransferase (Q5E2K3; by sequence model)
- Aliivibrio fischeri (strain MJ11) (Vibrio fischeri): plsY, Glycerol-3-phosphate acyltransferase (B5FB81; by sequence model)
- Aliivibrio salmonicida (strain LFI1238) (Vibrio salmonicida (strain LFI1238)): plsY, Glycerol-3-phosphate acyltransferase (B6EM14; by sequence model)
- Alkaliphilus metalliredigens (strain QYMF): plsY, Glycerol-3-phosphate acyltransferase (A6TS38; by sequence model)
- Anaeromyxobacter dehalogenans (strain 2CP-C): plsY, Glycerol-3-phosphate acyltransferase (Q2IH98; by sequence model)
- Anaeromyxobacter dehalogenans (strain ATCC BAA-258 / DSM 21875 / 2CP-1): plsY, Glycerol-3-phosphate acyltransferase (B8JBQ8; by sequence model)
- Anaeromyxobacter sp. (strain Fw109-5): plsY, Glycerol-3-phosphate acyltransferase (A7HIH5; by sequence model)
- Anaeromyxobacter sp. (strain K): plsY, Glycerol-3-phosphate acyltransferase (B4UIV7; by sequence model)
- Anaplasma marginale (strain Florida): plsY, Glycerol-3-phosphate acyltransferase (B9KH94; by sequence model)
- Anaplasma marginale (strain St. Maries): plsY, Glycerol-3-phosphate acyltransferase (Q5P9D8; by sequence model)
- Anaplasma phagocytophilum (strain HZ): plsY, Glycerol-3-phosphate acyltransferase (Q2GLU7; by sequence model)
- Aquifex aeolicus (strain VF5): plsY, Glycerol-3-phosphate acyltransferase (O66905; by sequence model)
- Aromatoleum aromaticum (strain DSM 19018 / LMG 30748 / EbN1) (Azoarcus sp. (strain EbN1)): plsY, Glycerol-3-phosphate acyltransferase (Q5P260; by sequence model)
- Aster yellows witches'-broom phytoplasma (strain AYWB): plsY, Glycerol-3-phosphate acyltransferase (Q2NJF6; by sequence model)
- Azotobacter vinelandii (strain DJ / ATCC BAA-1303): plsY, Glycerol-3-phosphate acyltransferase (C1DIY2; by sequence model)
- Bacillus anthracis: plsY2, Glycerol-3-phosphate acyltransferase 2 (Q81N43; by sequence model); plsY1, Glycerol-3-phosphate acyltransferase 1 (Q81QF8; by sequence model); plsY3, Glycerol-3-phosphate acyltransferase 3 (Q81Y92; by sequence model)
- Bacillus cereus (strain ATCC 10987 / NRS 248): plsY2, Glycerol-3-phosphate acyltransferase 2 (Q733N4; by sequence model); plsY1, Glycerol-3-phosphate acyltransferase 1 (Q737Z5; by sequence model)
- Bacillus cereus (strain ATCC 14579 / DSM 31 / CCUG 7414 / JCM 2152 / NBRC 15305 / NCIMB 9373 / NCTC 2599 / NRRL B-3711): plsY2, Glycerol-3-phosphate acyltransferase 2 (Q812Z6; by sequence model); plsY1, Glycerol-3-phosphate acyltransferase 1 (Q81DG8; by sequence model)
- Bacillus cereus (strain G9842): plsY, Glycerol-3-phosphate acyltransferase (B7IRQ1; by sequence model)
- Bacillus cereus (strain ZK / E33L): plsY2, Glycerol-3-phosphate acyltransferase 2 (Q637M1; by sequence model); plsY1, Glycerol-3-phosphate acyltransferase 1 (Q63BB0; by sequence model)
- Bacillus cytotoxicus (strain DSM 22905 / CIP 110041 / 391-98 / NVH 391-98): plsY, Glycerol-3-phosphate acyltransferase (A7GQU4; by sequence model)
- Bacillus licheniformis (strain ATCC 14580 / DSM 13 / JCM 2505 / CCUG 7422 / NBRC 12200 / NCIMB 9375 / NCTC 10341 / NRRL NRS-1264 / Gibson 46): plsY, Glycerol-3-phosphate acyltransferase (Q65J17; by sequence model)
- Bacillus subtilis (strain 168): plsY, Glycerol-3-phosphate acyltransferase (Q45064)
- Bacillus thuringiensis subsp. konkukian (strain 97-27): plsY2, Glycerol-3-phosphate acyltransferase 2 (Q6HFJ3; by sequence model); plsY1, Glycerol-3-phosphate acyltransferase 1 (Q6HIP2; by sequence model)
- Bacillus velezensis (strain DSM 23117 / BGSC 10A6 / LMG 26770 / FZB42) (Bacillus amyloliquefaciens subsp. plantarum): plsY, Glycerol-3-phosphate acyltransferase (A7Z575; by sequence model)
- Bartonella bacilliformis (strain ATCC 35685 / KC583 / Herrer 020/F12,63): plsY, Glycerol-3-phosphate acyltransferase (A1UT26; by sequence model)
- Bartonella henselae (strain ATCC 49882 / DSM 28221 / CCUG 30454 / Houston 1) (Rochalimaea henselae): plsY, Glycerol-3-phosphate acyltransferase (Q6G3F5; by sequence model)
- Bartonella quintana (strain Toulouse) (Rochalimaea quintana): plsY, Glycerol-3-phosphate acyltransferase (Q6FZS3; by sequence model)
- Bartonella tribocorum (strain DSM 28219 / CCUG 45778 / CIP 105476 / IBS 506): plsY, Glycerol-3-phosphate acyltransferase (A9IU40; by sequence model)
- Blochmanniella floridana: plsY, Glycerol-3-phosphate acyltransferase (Q7VQQ8; by sequence model)
- Blochmanniella pennsylvanica (strain BPEN): plsY, Glycerol-3-phosphate acyltransferase (Q493X7; by sequence model)
- Bordetella avium (strain 197N): plsY, Glycerol-3-phosphate acyltransferase (Q2L004; by sequence model)
- Bordetella bronchiseptica (strain ATCC BAA-588 / NCTC 13252 / RB50) (Alcaligenes bronchisepticus): plsY, Glycerol-3-phosphate acyltransferase (Q7WI35; by sequence model)
- Bordetella parapertussis (strain 12822 / ATCC BAA-587 / NCTC 13253): plsY, Glycerol-3-phosphate acyltransferase (Q7W669; by sequence model)
- Bordetella pertussis (strain Tohama I / ATCC BAA-589 / NCTC 13251): plsY, Glycerol-3-phosphate acyltransferase (Q7VXN3; by sequence model)
- Bordetella petrii (strain ATCC BAA-461 / DSM 12804 / CCUG 43448 / CIP 107267 / Se-1111R): plsY, Glycerol-3-phosphate acyltransferase (A9IP09; by sequence model)
- Bradyrhizobium diazoefficiens (strain JCM 10833 / BCRC 13528 / IAM 13628 / NBRC 14792 / USDA 110): plsY, Glycerol-3-phosphate acyltransferase (Q89K17; by sequence model)
- Bradyrhizobium sp. (strain BTAi1 / ATCC BAA-1182): plsY, Glycerol-3-phosphate acyltransferase (A5EKR0; by sequence model)
- Bradyrhizobium sp. (strain ORS 278): plsY, Glycerol-3-phosphate acyltransferase (A4YWG6; by sequence model)
- Brucella abortus (strain 2308): plsY, Glycerol-3-phosphate acyltransferase (Q2YKM0; by sequence model)
- Brucella abortus (strain S19): plsY, Glycerol-3-phosphate acyltransferase (B2SB55; by sequence model)
- Brucella abortus biovar 1 (strain 9-941): plsY, Glycerol-3-phosphate acyltransferase (Q578A0; by sequence model)
- Brucella anthropi (strain ATCC 49188 / DSM 6882 / CCUG 24695 / JCM 21032 / LMG 3331 / NBRC 15819 / NCTC 12168 / Alc 37) (Ochrobactrum anthropi): plsY, Glycerol-3-phosphate acyltransferase (A6X570; by sequence model)
- Brucella canis (strain ATCC 23365 / NCTC 10854 / RM-666): plsY, Glycerol-3-phosphate acyltransferase (A9MBP1; by sequence model)
- Brucella melitensis biotype 1 (strain ATCC 23456 / CCUG 17765 / NCTC 10094 / 16M): plsY, Glycerol-3-phosphate acyltransferase (Q8YC64; by sequence model)
- Brucella melitensis biotype 2 (strain ATCC 23457): plsY, Glycerol-3-phosphate acyltransferase (C0RLC2; by sequence model)
- Brucella ovis (strain ATCC 25840 / 63/290 / NCTC 10512): plsY, Glycerol-3-phosphate acyltransferase (A5VUT3; by sequence model)
- Brucella suis (strain ATCC 23445 / NCTC 10510): plsY, Glycerol-3-phosphate acyltransferase (A9WYS0; by sequence model)
- Brucella suis biovar 1 (strain 1330): plsY, Glycerol-3-phosphate acyltransferase (P59246; by sequence model)
- Burkholderia ambifaria (strain ATCC BAA-244 / DSM 16087 / CCUG 44356 / LMG 19182 / AMMD) (Burkholderia cepacia (strain AMMD)): plsY, Glycerol-3-phosphate acyltransferase (Q0BCG3; by sequence model)
- Burkholderia ambifaria (strain MC40-6): plsY, Glycerol-3-phosphate acyltransferase (B1YVE9; by sequence model)
- Burkholderia cenocepacia (strain ATCC BAA-245 / DSM 16553 / LMG 16656 / NCTC 13227 / J2315 / CF5610) (Burkholderia cepacia (strain J2315)): plsY, Glycerol-3-phosphate acyltransferase (B4E9G9; by sequence model)
- Burkholderia cenocepacia (strain HI2424): plsY, Glycerol-3-phosphate acyltransferase (A0K9X9; by sequence model)
- Burkholderia lata (strain ATCC 17760 / DSM 23089 / LMG 22485 / NCIMB 9086 / R18194 / 383): plsY, Glycerol-3-phosphate acyltransferase (Q39DI4; by sequence model)
- Burkholderia mallei (strain ATCC 23344): plsY, Glycerol-3-phosphate acyltransferase (Q62M79; by sequence model)
- Burkholderia multivorans (strain ATCC 17616 / 249): plsY, Glycerol-3-phosphate acyltransferase (A9AGJ3; by sequence model)
- Burkholderia orbicola (strain AU 1054): plsY, Glycerol-3-phosphate acyltransferase (Q1BU57; by sequence model)
- Burkholderia orbicola (strain MC0-3): plsY, Glycerol-3-phosphate acyltransferase (B1JXG6; by sequence model)
- Burkholderia pseudomallei (strain 1710b): plsY, Glycerol-3-phosphate acyltransferase (Q3JVC1; by sequence model)
- Burkholderia pseudomallei (strain K96243): plsY, Glycerol-3-phosphate acyltransferase (Q63WM5; by sequence model)
- Burkholderia thailandensis (strain ATCC 700388 / DSM 13276 / CCUG 48851 / CIP 106301 / E264): plsY, Glycerol-3-phosphate acyltransferase (Q2T0L4; by sequence model)
- Burkholderia vietnamiensis (strain G4 / LMG 22486) (Burkholderia cepacia (strain R1808)): plsY, Glycerol-3-phosphate acyltransferase (A4JH88; by sequence model)
- Caldanaerobacter subterraneus subsp. tengcongensis (strain DSM 15242 / JCM 11007 / NBRC 100824 / MB4) (Thermoanaerobacter tengcongensis): plsY, Glycerol-3-phosphate acyltransferase (Q8R9J2; by sequence model)
- Campylobacter concisus (strain 13826): plsY, Glycerol-3-phosphate acyltransferase (A7ZBZ7; by sequence model)
- Campylobacter jejuni (strain RM1221): plsY, Glycerol-3-phosphate acyltransferase (Q5HWB0; by sequence model)
- Campylobacter jejuni subsp. doylei (strain ATCC BAA-1458 / RM4099 / 269.97): plsY, Glycerol-3-phosphate acyltransferase (A7H515; by sequence model)
- Campylobacter jejuni subsp. jejuni serotype O:2 (strain ATCC 700819 / NCTC 11168): plsY, Glycerol-3-phosphate acyltransferase (Q9PIE4; by sequence model)
- Campylobacter jejuni subsp. jejuni serotype O:23/36 (strain 81-176): plsY, Glycerol-3-phosphate acyltransferase (A1VY78; by sequence model)
- Campylobacter jejuni subsp. jejuni serotype O:6 (strain 81116 / NCTC 11828): plsY, Glycerol-3-phosphate acyltransferase (A8FKE6; by sequence model)
- Campylobacter lari (strain RM2100 / D67 / ATCC BAA-1060): plsY, Glycerol-3-phosphate acyltransferase (B9KEQ5; by sequence model)
- Carboxydothermus hydrogenoformans (strain ATCC BAA-161 / DSM 6008 / Z-2901): plsY, Glycerol-3-phosphate acyltransferase (Q3AAU7; by sequence model)
- Caulobacter vibrioides (strain ATCC 19089 / CIP 103742 / CB 15) (Caulobacter crescentus): plsY, Glycerol-3-phosphate acyltransferase (Q9A5K1; by sequence model)
- Caulobacter vibrioides (strain NA1000 / CB15N) (Caulobacter crescentus): plsY, Glycerol-3-phosphate acyltransferase (B8GZK4; by sequence model)
- Cereibacter sphaeroides (strain ATCC 17023 / DSM 158 / JCM 6121 / CCUG 31486 / LMG 2827 / NBRC 12203 / NCIMB 8253 / ATH 2.4.1.) (Rhodobacter sphaeroides): plsY, Glycerol-3-phosphate acyltransferase (Q3IZ47; by sequence model)
- Cereibacter sphaeroides (strain ATCC 17025 / ATH 2.4.3) (Rhodobacter sphaeroides): plsY, Glycerol-3-phosphate acyltransferase (A4WP17; by sequence model)
- Cereibacter sphaeroides (strain ATCC 17029 / ATH 2.4.9) (Rhodobacter sphaeroides): plsY, Glycerol-3-phosphate acyltransferase (A3PN50; by sequence model)
- Cereibacter sphaeroides (strain KD131 / KCTC 12085) (Rhodobacter sphaeroides): plsY, Glycerol-3-phosphate acyltransferase (B9KNF0; by sequence model)
- Chlorobaculum parvum (strain DSM 263 / NCIMB 8327) (Chlorobium vibrioforme subsp. thiosulfatophilum): plsY, Glycerol-3-phosphate acyltransferase (B3QLQ4; by sequence model)
- Chlorobaculum tepidum (strain ATCC 49652 / DSM 12025 / NBRC 103806 / TLS) (Chlorobium tepidum): plsY, Glycerol-3-phosphate acyltransferase (Q8KG75; by sequence model)
- Chlorobium chlorochromatii (strain CaD3): plsY, Glycerol-3-phosphate acyltransferase (Q3AP02; by sequence model)
- Chlorobium limicola (strain DSM 245 / NBRC 103803 / 6330): plsY, Glycerol-3-phosphate acyltransferase (B3EI29; by sequence model)
- Chlorobium luteolum (strain DSM 273 / BCRC 81028 / 2530) (Pelodictyon luteolum): plsY, Glycerol-3-phosphate acyltransferase (Q3B181; by sequence model)
- Chlorobium phaeobacteroides (strain BS1): plsY, Glycerol-3-phosphate acyltransferase (B3EPU8; by sequence model)
- Chlorobium phaeobacteroides (strain DSM 266 / SMG 266 / 2430): plsY, Glycerol-3-phosphate acyltransferase (A1BJJ2; by sequence model)
- Chlorobium phaeovibrioides (strain DSM 265 / 1930) (Prosthecochloris vibrioformis (strain DSM 265)): plsY, Glycerol-3-phosphate acyltransferase (A4SGV1; by sequence model)
- Chromobacterium violaceum (strain ATCC 12472 / DSM 30191 / JCM 1249 / CCUG 213 / NBRC 12614 / NCIMB 9131 / NCTC 9757 / MK): plsY, Glycerol-3-phosphate acyltransferase (Q7NRU2; by sequence model)
- Chromohalobacter israelensis (strain ATCC BAA-138 / DSM 3043 / CIP 106854 / NCIMB 13768 / 1H11) (Chromohalobacter salexigens): plsY, Glycerol-3-phosphate acyltransferase (Q1QYX9; by sequence model)
- Citrobacter koseri (strain ATCC BAA-895 / CDC 4225-83 / SGSC4696): plsY, Glycerol-3-phosphate acyltransferase (A8APU2; by sequence model)
- Clostridioides difficile (strain 630) (Peptoclostridium difficile): plsY, Glycerol-3-phosphate acyltransferase (Q182W4; by sequence model)
- Clostridium acetobutylicum (strain ATCC 824 / DSM 792 / JCM 1419 / IAM 19013 / LMG 5710 / NBRC 13948 / NRRL B-527 / VKM B-1787 / 2291 / W): plsY, Glycerol-3-phosphate acyltransferase (Q97G69; by sequence model)
- Colwellia psychrerythraea (strain 34H / ATCC BAA-681) (Vibrio psychroerythus): plsY, Glycerol-3-phosphate acyltransferase (Q47W34; by sequence model)
- Coxiella burnetii (strain CbuG_Q212) (Coxiella burnetii (strain Q212)): plsY, Glycerol-3-phosphate acyltransferase (B6IZN9; by sequence model)
- Coxiella burnetii (strain CbuK_Q154) (Coxiella burnetii (strain Q154)): plsY, Glycerol-3-phosphate acyltransferase (B6J7P8; by sequence model)
- Coxiella burnetii (strain Dugway 5J108-111): plsY, Glycerol-3-phosphate acyltransferase (A9KFT7; by sequence model)
- Coxiella burnetii (strain RSA 331 / Henzerling II): plsY, Glycerol-3-phosphate acyltransferase (A9NDU9; by sequence model)
- Coxiella burnetii (strain RSA 493 / Nine Mile phase I): plsY, Glycerol-3-phosphate acyltransferase (Q83C89; by sequence model)
- Crocosphaera subtropica (strain ATCC 51142 / BH68) (Cyanothece sp. (strain ATCC 51142)): plsY, Glycerol-3-phosphate acyltransferase (B1X0W5; by sequence model)
- Cronobacter sakazakii (strain ATCC BAA-894) (Enterobacter sakazakii): plsY, Glycerol-3-phosphate acyltransferase (A7MJT5; by sequence model)
- Cupriavidus metallidurans (strain ATCC 43123 / DSM 2839 / NBRC 102507 / CH34) (Ralstonia metallidurans): plsY, Glycerol-3-phosphate acyltransferase (Q1LR23; by sequence model)
- Cupriavidus necator (strain ATCC 17699 / DSM 428 / KCTC 22496 / NCIMB 10442 / H16 / Stanier 337) (Ralstonia eutropha): plsY, Glycerol-3-phosphate acyltransferase (Q0KE35; by sequence model)
- Cupriavidus pinatubonensis (strain JMP 134 / LMG 1197) (Cupriavidus necator (strain JMP 134)): plsY, Glycerol-3-phosphate acyltransferase (Q475H6; by sequence model)
- Cupriavidus taiwanensis (strain DSM 17343 / BCRC 17206 / CCUG 44338 / CIP 107171 / LMG 19424 / R1) (Ralstonia taiwanensis (strain LMG 19424)): plsY, Glycerol-3-phosphate acyltransferase (B3R0V4; by sequence model)
- Dechloromonas aromatica (strain RCB): plsY, Glycerol-3-phosphate acyltransferase (Q47IP1; by sequence model)
- Dehalococcoides mccartyi (strain ATCC BAA-2266 / KCTC 15142 / 195) (Dehalococcoides ethenogenes (strain 195)): plsY5, Glycerol-3-phosphate acyltransferase 5 (Q3Z643; by sequence model); plsY4, Glycerol-3-phosphate acyltransferase 4 (Q3Z6K1; by sequence model); plsY3, Glycerol-3-phosphate acyltransferase 3 (Q3Z6P4; by sequence model); plsY2, Glycerol-3-phosphate acyltransferase 2 (Q3Z7W1; by sequence model); plsY1, Glycerol-3-phosphate acyltransferase 1 (Q3ZAI6; by sequence model)
- Dehalococcoides mccartyi (strain CBDB1): plsY4, Glycerol-3-phosphate acyltransferase 4 (Q3ZW79; by sequence model); plsY1, Glycerol-3-phosphate acyltransferase 1 (Q3ZWB4; by sequence model); plsY2, Glycerol-3-phosphate acyltransferase 2 (Q3ZXW1; by sequence model); plsY3, Glycerol-3-phosphate acyltransferase 3 (Q3ZYV4; by sequence model)
- Deinococcus geothermalis (strain DSM 11300 / CIP 105573 / AG-3a): plsY, Glycerol-3-phosphate acyltransferase (Q1IXF1; by sequence model)
- Deinococcus radiodurans (strain ATCC 13939 / DSM 20539 / JCM 16871 / CCUG 27074 / LMG 4051 / NBRC 15346 / NCIMB 9279 / VKM B-1422 / R1): plsY2, Glycerol-3-phosphate acyltransferase 2 (Q9RS57; by sequence model); plsY1, Glycerol-3-phosphate acyltransferase 1 (Q9RSV1; by sequence model)
- Desulfitobacterium hafniense (strain Y51): plsY2, Glycerol-3-phosphate acyltransferase 2 (Q24VA3; by sequence model); plsY1, Glycerol-3-phosphate acyltransferase 1 (Q24Y16; by sequence model)
- Desulforamulus reducens (strain ATCC BAA-1160 / DSM 100696 / MI-1) (Desulfotomaculum reducens): plsY, Glycerol-3-phosphate acyltransferase (A4J3P2; by sequence model)
- Desulforudis audaxviator (strain MP104C): plsY, Glycerol-3-phosphate acyltransferase (B1I461; by sequence model)
- Desulfotalea psychrophila (strain LSv54 / DSM 12343): plsY, Glycerol-3-phosphate acyltransferase (Q6AQV6; by sequence model)
- Desulfovibrio desulfuricans (strain ATCC 27774 / DSM 6949 / MB): plsY, Glycerol-3-phosphate acyltransferase (B8J229; by sequence model)
- Dinoroseobacter shibae (strain DSM 16493 / NCIMB 14021 / DFL 12): plsY, Glycerol-3-phosphate acyltransferase (A8LL79; by sequence model)
- Edwardsiella ictaluri (strain 93-146): plsY, Glycerol-3-phosphate acyltransferase (C5BHG2; by sequence model)
- Ehrlichia canis (strain Jake): plsY, Glycerol-3-phosphate acyltransferase (Q3YT97; by sequence model)
- Ehrlichia chaffeensis (strain ATCC CRL-10679 / Arkansas): plsY, Glycerol-3-phosphate acyltransferase (Q2GI73; by sequence model)
- Ehrlichia ruminantium (strain Gardel): plsY, Glycerol-3-phosphate acyltransferase (Q5FF11; by sequence model)
- Ehrlichia ruminantium (strain Welgevonden): plsY, Glycerol-3-phosphate acyltransferase (Q5HCG2; by sequence model)
- Ehrlichia sennetsu (strain ATCC VR-367 / Miyayama) (Neorickettsia sennetsu): plsY, Glycerol-3-phosphate acyltransferase (Q2GD32; by sequence model)
- Endomicrobium trichonymphae: plsY, Glycerol-3-phosphate acyltransferase (B1GZE4; by sequence model)
- Enterobacter sp. (strain 638): plsY, Glycerol-3-phosphate acyltransferase (A4WEJ1; by sequence model)
- Enterococcus faecalis (strain ATCC 700802 / V583): plsY, Glycerol-3-phosphate acyltransferase (Q834K7; by sequence model)
- Erwinia tasmaniensis (strain DSM 17950 / CFBP 7177 / CIP 109463 / NCPPB 4357 / Et1/99): plsY, Glycerol-3-phosphate acyltransferase (B2VGJ1; by sequence model)
- Erythrobacter litoralis (strain HTCC2594): plsY, Glycerol-3-phosphate acyltransferase (Q2NB90; by sequence model)
- Exiguobacterium artemiae (strain DSM 17290 / CCUG 55495 / CIP 109462 / JCM 13490 / 255-15) (Exiguobacterium sibiricum): plsY, Glycerol-3-phosphate acyltransferase (B1YEC6; by sequence model)
- Finegoldia magna (strain ATCC 29328 / DSM 20472 / WAL 2508) (Peptostreptococcus magnus): plsY, Glycerol-3-phosphate acyltransferase (B0S1N1; by sequence model)
- Francisella philomiragia subsp. philomiragia (strain ATCC 25017 / CCUG 19701 / FSC 153 / O#319-036): plsY, Glycerol-3-phosphate acyltransferase (B0TYY2; by sequence model)
- Francisella tularensis subsp. holarctica (strain FTNF002-00 / FTA): plsY, Glycerol-3-phosphate acyltransferase (A7NBL2; by sequence model)
- Francisella tularensis subsp. holarctica (strain LVS): plsY, Glycerol-3-phosphate acyltransferase (Q2A3Z1; by sequence model)
- Francisella tularensis subsp. holarctica (strain OSU18): plsY, Glycerol-3-phosphate acyltransferase (Q0BMC8; by sequence model)
- Francisella tularensis subsp. mediasiatica (strain FSC147): plsY, Glycerol-3-phosphate acyltransferase (B2SDD0; by sequence model)
- Francisella tularensis subsp. novicida (strain ATCC 15482 / CCUG 33449 / U112): plsY, Glycerol-3-phosphate acyltransferase (A0Q6X6; by sequence model)
- Francisella tularensis subsp. tularensis (strain FSC 198): plsY, Glycerol-3-phosphate acyltransferase (Q14H98; by sequence model)
- Francisella tularensis subsp. tularensis (strain SCHU S4 / Schu 4): plsY, Glycerol-3-phosphate acyltransferase (Q5NFU6; by sequence model)
- Fusobacterium nucleatum subsp. nucleatum (strain ATCC 25586 / DSM 15643 / BCRC 10681 / CIP 101130 / JCM 8532 / KCTC 2640 / LMG 13131 / VPI 4355): plsY, Glycerol-3-phosphate acyltransferase (Q8RFY9; by sequence model)
- Geobacillus kaustophilus (strain HTA426): plsY, Glycerol-3-phosphate acyltransferase (Q5KZ35; by sequence model)
- Geobacillus sp. (strain WCH70): plsY, Glycerol-3-phosphate acyltransferase (C5DAS3; by sequence model)
- Geobacter metallireducens (strain ATCC 53774 / DSM 7210 / GS-15): plsY, Glycerol-3-phosphate acyltransferase (Q39R89; by sequence model)
- Geobacter sulfurreducens (strain ATCC 51573 / DSM 12127 / PCA): plsY, Glycerol-3-phosphate acyltransferase (P60926; by sequence model)
- Geotalea daltonii (strain DSM 22248 / JCM 15807 / FRC-32) (Geobacter daltonii): plsY, Glycerol-3-phosphate acyltransferase (B9M1A8; by sequence model)
- Gillisella ampelina (strain ATCC BAA-846 / DSM 112012 / S4) (Agrobacterium vitis): plsY, Glycerol-3-phosphate acyltransferase (B9JVI2; by sequence model)
- Glaesserella parasuis serovar 5 (strain SH0165) (Haemophilus parasuis): plsY, Glycerol-3-phosphate acyltransferase (B8F6X1; by sequence model)
- Gloeobacter violaceus (strain ATCC 29082 / PCC 7421): plsY, Glycerol-3-phosphate acyltransferase (Q7NMV2; by sequence model)
- Gluconobacter oxydans (strain 621H) (Gluconobacter suboxydans): plsY, Glycerol-3-phosphate acyltransferase (Q5FRH0; by sequence model)
- Granulibacter bethesdensis (strain ATCC BAA-1260 / CGDNIH1): plsY, Glycerol-3-phosphate acyltransferase (Q0BTZ8; by sequence model)
- Haemophilus ducreyi (strain 35000HP / ATCC 700724): plsY, Glycerol-3-phosphate acyltransferase (Q7VMJ8; by sequence model)
- Haemophilus influenzae (strain 86-028NP): plsY, Glycerol-3-phosphate acyltransferase (Q4QNS2; by sequence model)
- Haemophilus influenzae (strain ATCC 51907 / DSM 11121 / KW20 / Rd): plsY, Glycerol-3-phosphate acyltransferase (P44603; by sequence model)
- Haemophilus influenzae (strain PittEE): plsY, Glycerol-3-phosphate acyltransferase (A5UAM4; by sequence model)
- Haemophilus influenzae (strain PittGG): plsY, Glycerol-3-phosphate acyltransferase (A5UG86; by sequence model)
- Hahella chejuensis (strain KCTC 2396): plsY, Glycerol-3-phosphate acyltransferase (Q2S8V8; by sequence model)
- Halalkalibacterium halodurans (strain ATCC BAA-125 / DSM 18197 / FERM 7344 / JCM 9153 / C-125) (Bacillus halodurans): plsY, Glycerol-3-phosphate acyltransferase (Q9KCD3; by sequence model)
- Halorhodospira halophila (strain DSM 244 / SL1) (Ectothiorhodospira halophila (strain DSM 244 / SL1)): plsY, Glycerol-3-phosphate acyltransferase (A1WZI0; by sequence model)
- Helicobacter acinonychis (strain Sheeba): plsY, Glycerol-3-phosphate acyltransferase (Q17ZJ0; by sequence model)
- Helicobacter hepaticus (strain ATCC 51449 / 3B1): plsY, Glycerol-3-phosphate acyltransferase (Q7VHP1; by sequence model)
- Helicobacter pylori (strain ATCC 700392 / 26695) (Campylobacter pylori): plsY, Glycerol-3-phosphate acyltransferase (O26039; by sequence model)
- Helicobacter pylori (strain HPAG1): plsY, Glycerol-3-phosphate acyltransferase (Q1CRF2; by sequence model)
- Helicobacter pylori (strain J99 / ATCC 700824) (Campylobacter pylori J99): plsY, Glycerol-3-phosphate acyltransferase (Q9ZJB1; by sequence model)
- Herminiimonas arsenicoxydans: plsY, Glycerol-3-phosphate acyltransferase (A4G2A5; by sequence model)
- Histophilus somni (strain 129Pt) (Haemophilus somnus): plsY, Glycerol-3-phosphate acyltransferase (Q0I4T6; by sequence model)
- Hydrogenobaculum sp. (strain Y04AAS1): plsY, Glycerol-3-phosphate acyltransferase (B4U9R1; by sequence model)
- Hydrogenovibrio crunogenus (strain DSM 25203 / XCL-2) (Thiomicrospira crunogena): plsY, Glycerol-3-phosphate acyltransferase (Q31EM0; by sequence model)
- Hyphomonas neptunium (strain ATCC 15444): plsY, Glycerol-3-phosphate acyltransferase (Q0C099; by sequence model)
- Idiomarina loihiensis (strain ATCC BAA-735 / DSM 15497 / L2-TR): plsY, Glycerol-3-phosphate acyltransferase (Q5QY47; by sequence model)
- Jannaschia sp. (strain CCS1): plsY, Glycerol-3-phosphate acyltransferase (Q28KD9; by sequence model)
- Janthinobacterium sp. (strain Marseille) (Minibacterium massiliensis): plsY, Glycerol-3-phosphate acyltransferase (A6SV70; by sequence model)
- Klebsiella pneumoniae subsp. pneumoniae (strain ATCC 700721 / MGH 78578): plsY, Glycerol-3-phosphate acyltransferase (A6TE38; by sequence model)
- Klebsiella variicola (strain 342) (Klebsiella pneumoniae): plsY, Glycerol-3-phosphate acyltransferase (B5XU32; by sequence model)
- Koribacter versatilis (strain Ellin345): plsY, Glycerol-3-phosphate acyltransferase (Q1IPR1; by sequence model)
- Kosmotoga olearia (strain ATCC BAA-1733 / DSM 21960 / TBF 19.5.1): plsY, Glycerol-3-phosphate acyltransferase (C5CIV2; by sequence model)
- Lacticaseibacillus casei (strain BL23) (Lactobacillus casei): plsY, Glycerol-3-phosphate acyltransferase (B3WEB1; by sequence model)
- Lacticaseibacillus paracasei (strain ATCC 334 / BCRC 17002 / CCUG 31169 / CIP 107868 / KCTC 3260 / NRRL B-441) (Lactobacillus paracasei): plsY, Glycerol-3-phosphate acyltransferase (Q039D7; by sequence model)
- Lactiplantibacillus plantarum (strain ATCC BAA-793 / NCIMB 8826 / WCFS1) (Lactobacillus plantarum): plsY, Glycerol-3-phosphate acyltransferase (Q88W28; by sequence model)
- Lactobacillus acidophilus (strain ATCC 700396 / NCK56 / N2 / NCFM): plsY2, Glycerol-3-phosphate acyltransferase 2 (Q5FK09; by sequence model); plsY1, Glycerol-3-phosphate acyltransferase 1 (Q5FMI9; by sequence model)
- Lactobacillus johnsonii (strain CNCM I-12250 / La1 / NCC 533): plsY1, Glycerol-3-phosphate acyltransferase 1 (P60927; by sequence model); plsY2, Glycerol-3-phosphate acyltransferase 2 (P60928; by sequence model)
- Lactococcus lactis subsp. cremoris (strain MG1363): plsY, Glycerol-3-phosphate acyltransferase (A2RLE8; by sequence model)
- Lactococcus lactis subsp. cremoris (strain SK11): plsY, Glycerol-3-phosphate acyltransferase (Q02ZM1; by sequence model)
- Lactococcus lactis subsp. lactis (strain IL1403) (Streptococcus lactis): plsY, Glycerol-3-phosphate acyltransferase (Q9CGW4; by sequence model)
- Laribacter hongkongensis (strain HLHK9): plsY, Glycerol-3-phosphate acyltransferase (C1DCY1; by sequence model)
- Latilactobacillus sakei subsp. sakei (strain 23K) (Lactobacillus sakei subsp. sakei): plsY, Glycerol-3-phosphate acyltransferase (Q38X02; by sequence model)
- Lawsonia intracellularis (strain PHE/MN1-00): plsY, Glycerol-3-phosphate acyltransferase (Q1MRX2; by sequence model)
- Legionella pneumophila (strain Corby): plsY, Glycerol-3-phosphate acyltransferase (A5IEF8; by sequence model)
- Legionella pneumophila (strain Lens): plsY, Glycerol-3-phosphate acyltransferase (Q5WU90; by sequence model)
- Legionella pneumophila (strain Paris): plsY, Glycerol-3-phosphate acyltransferase (Q5X2T2; by sequence model)
- Legionella pneumophila subsp. pneumophila (strain Philadelphia 1 / ATCC 33152 / DSM 7513): plsY, Glycerol-3-phosphate acyltransferase (Q5ZT09; by sequence model)
- Leptospira borgpetersenii serovar Hardjo-bovis (strain JB197): plsY, Glycerol-3-phosphate acyltransferase (Q04TV3; by sequence model)
- Leptospira borgpetersenii serovar Hardjo-bovis (strain L550): plsY, Glycerol-3-phosphate acyltransferase (Q04ZS2; by sequence model)
- Leptospira interrogans serogroup Icterohaemorrhagiae serovar Lai (strain 56601): plsY, Glycerol-3-phosphate acyltransferase (P59247; by sequence model)
- Leptospira interrogans serogroup Icterohaemorrhagiae serovar copenhageni (strain Fiocruz L1-130): plsY, Glycerol-3-phosphate acyltransferase (Q72PQ2; by sequence model)
- Levilactobacillus brevis (strain ATCC 367 / BCRC 12310 / CIP 105137 / JCM 1170 / LMG 11437 / NCIMB 947 / NCTC 947) (Lactobacillus brevis): plsY, Glycerol-3-phosphate acyltransferase (Q03S76; by sequence model)
- Ligilactobacillus salivarius (strain UCC118) (Lactobacillus salivarius): plsY, Glycerol-3-phosphate acyltransferase (Q1WTS7; by sequence model)
- Limosilactobacillus reuteri (strain DSM 20016) (Lactobacillus reuteri): plsY, Glycerol-3-phosphate acyltransferase (A5VJM1; by sequence model)
- Limosilactobacillus reuteri subsp. reuteri (strain JCM 1112) (Lactobacillus reuteri): plsY, Glycerol-3-phosphate acyltransferase (B2G735; by sequence model)
- Listeria innocua serovar 6a (strain ATCC BAA-680 / CLIP 11262): plsY, Glycerol-3-phosphate acyltransferase (Q92C68; by sequence model)
- Listeria monocytogenes serotype 4a (strain HCC23): plsY, Glycerol-3-phosphate acyltransferase (B8DG47; by sequence model)
- Listeria monocytogenes serotype 4b (strain CLIP80459): plsY, Glycerol-3-phosphate acyltransferase (C1L2J2; by sequence model)
- Listeria monocytogenes serotype 4b (strain F2365): plsY, Glycerol-3-phosphate acyltransferase (Q720D7; by sequence model)
- Listeria monocytogenes serovar 1/2a (strain ATCC BAA-679 / EGD-e): plsY, Glycerol-3-phosphate acyltransferase (Q8Y7J3; by sequence model)
- Listeria welshimeri serovar 6b (strain ATCC 35897 / DSM 20650 / CCUG 15529 / CIP 8149 / NCTC 11857 / SLCC 5334 / V8): plsY, Glycerol-3-phosphate acyltransferase (A0AI87; by sequence model)
- Macrococcoides caseolyticum (strain JCSC5402) (Macrococcus caseolyticus): plsY, Glycerol-3-phosphate acyltransferase (B9EBV6; by sequence model)
- Malacoplasma penetrans (strain HF-2) (Mycoplasma penetrans): plsY, Glycerol-3-phosphate acyltransferase (P59248; by sequence model)
